Organism: Homo sapiens
Source: CORUM
Cell line: brain pericytes
Purification: coimmunoprecipitation; fluorescence technology
Reference: PMID 33058236

Subunits (3):
- CAV1 (caveolin 1): Caveolin-1
- PDCD6IP (programmed cell death 6 interacting protein): Programmed cell death 6-interacting protein
- OCLN (occludin): Occludin

Complex: CAV1-OCLN-PDCD6IP complex
The stability of CAV1-OCLN-PDCD6IP complex was affected by HIV-1 infection. Modifications of the complex resulted in diminished HIV-1 infection and alterations of the cytokine profile produced by brain pericytes. These results identify a novel mechanism involved in HIV-1 infection contributing to a better understanding of the HIV-1 pathology and the associated neuroinflammatory responses (PMID:33058236).
Functions: regulation of viral life cycle
